OTU domain, ubiquitin aldehyde binding 2 (gene OTUB2, UniProt Q5E9Y3, BMDBP02244)

Organism: Bos taurus
Type: enzyme

Associated metabolites
Acetaldehyde